NeuNGc (cpd02155) in ModelSEED biochemistry

formula C11H18NO10, charge -1, mass 324.0; SMILES O=C(CO)N[C@H]1[C@H]([C@H](O)[C@H](O)CO)OC(O)(C(=O)[O-])C[C@@H]1O; InChIKey FDJKUWYYUZCUJX-PGIATKPXSA-M

Synonyms: N--glycolylneuraminic acid; N-glycoloyl-neuraminate; N-glycolylneuraminate; N-Glycoloyl-neuraminate; N-Glycolylneuraminate; Neu5Gc

KEGG C03410; MetaCyc CPD-273

Formed in:
- O2 + 2 H+ + Neu5Ac + 2 Ferrocytochrome b5 <=> H2O + NeuNGc + 2 Ferricytochrome b5 (rxn06047, EC 1.14.18.2)
- O2 + Neu5Ac + AH2 <=> H2O + NeuNGc + A (rxn06048)
- O2 + 2 H+ + 2 Ferrocytochrome b5 + N-Acetyl-alpha-neuraminate <=> H2O + NeuNGc + 2 Ferricytochrome b5 (rxn15252, EC 1.14.18.2)
- O2 + 2 H+ + 2 Ferrocytochrome b5 + N-Acetyl-beta-neuraminate <=> H2O + NeuNGc + 2 Ferricytochrome b5 (rxn15253, EC 1.14.18.2)
- O2 + Neu5Ac + Donor-H2 <=> H2O + NeuNGc + Acceptor (rxn20229, EC 1.14.18.2)
Consumed in:
- CTP + NeuNGc => PPi + CMP-NeuNGc (rxn02943, EC 2.7.7.43)